N-terminal N-methyl-glycyl-L-lysyl-L-glutamyl-[protein] (cpd42836) in ModelSEED biochemistry

Formed in:
- S-Adenosyl-L-methionine + N-terminal glycyl-L-lysyl-L-glutamyl-[protein] <=> S-Adenosyl-homocysteine + H+ + N-terminal N-methyl-glycyl-L-lysyl-L-glutamyl-[protein] (rxn54469)
Consumed in:
- S-Adenosyl-L-methionine + N-terminal N-methyl-glycyl-L-lysyl-L-glutamyl-[protein] <=> S-Adenosyl-homocysteine + H+ + N-terminal N,N-dimethyl-glycyl-L-lysyl-L-glutamyl-[protein] (rxn54470)